Pathway figure: Simplified overview of central pathways involved in proliferation and survival in CRC
Paper: Connecting Cancer Pathways to Tumor Engines: A Stratification Tool for Colorectal Cancer Combining Human In Vitro Tissue Models with Boolean In Silico Models. Florentin Baur, et al. Cancers (Basel). 2020 Jan;12(1):28. PMC7017315, F6

Caption: Simplified overview of central pathways involved in proliferation and survival in CRC. EGFR is inhibited by gefitinib, but there is an interference with HGFR. While vemurafenib only blocks the left pathway in case of BRAF mutation, this interplay between the two pathways could be a reason for the low efficacy of vemurafenib in CRC even in case of an existing BRAF mutation.
